Curated chemical-gene interactions, Comparative Toxicogenomics Database
Organism: Bos taurus

Effects on cell and tissue processes:
- [Arachidonic Acid results in increased negative regulation of prostaglandin secretion] which results in increased secretion of the compound, in Endometrium, Cells, Cultured (PMID 29705296)
- [[Glyphosate co-treated with Agrochemicals] results in increased negative regulation of prostaglandin secretion] which results in increased secretion of the compound, in Endometrium, Cells, Cultured (PMID 29705296)
- [Glyphosate results in increased negative regulation of prostaglandin secretion] which results in decreased secretion of the compound, in Endometrium, Cells, Cultured (PMID 29705296)

Compound: 13,14-dihydroxy-15-ketoprostaglandin F2alpha (MeSH C051536)
